MNXR118093: reaction in the MetaNetX namespace

Reaction: D-glucose + 7,8-dihydroxycoumarin = daphnin + H2O
Mass and charge balanced.
Compounds:
- D-glucose (MNXM1364061; chebi:4167), C6H12O6, charge 0, SMILES OC[C@H]1OC(O)[C@H](O)[C@@H](O)[C@@H]1O
- 7,8-dihydroxycoumarin (MNXM4422; chebi:17313), C9H6O4, charge 0, SMILES O=C1C=CC2=CC=C(O)C(O)=C2O1
- daphnin (MNXM4561; chebi:17989), C15H16O9, charge 0, SMILES O=C1C=CC2=CC=C(O[C@@H]3O[C@H](CO)[C@@H](O)[C@H](O)[C@H]3O)C(O)=C2O1
- H2O (WATER; mnx:WATER), H2O, charge 0, SMILES [H]O[H]
EC numbers: 3.2.1

The same reaction in each source database:
- MetaCyc RXN-13453: daphnin + H2O => daphnetin + D-glucopyranose
- ModelSEED rxn46235: H2O + Daphnin = D-Glucose + Daphnetin
